Organism: Homo sapiens

Regulation collected from pathway and interaction resources:
- SRC (Proto-oncogene tyrosine-protein kinase Src) inhibits [this gene product] [PhosphoSite, RLIMS-P, SIGNOR, Sparser, iPTMnet, phosphoELM; PMID 16054026, 23255596, 33562737]
- PTK2 (Focal adhesion kinase 1) acts on [this gene product] [PhosphoNetworks, PhosphoSite, SIGNOR, Sparser, iPTMnet, phosphoELM; PMID 16054026, 33562737]
- LRRK2 (Leucine-rich repeat serine/threonine-protein kinase 2) inhibits [this gene product] [BioGRID, SIGNOR; PMID 22998870]
- Signalling regulators without a cited paper, each acts on [this gene product]: A0A059VC25 [iPTMnet]
- AR (Androgen receptor) regulates transcription of [this gene product] [HTRIdb; PMID 20610535]
- hsa-miR-218 targets the mRNA of [this gene product] [miRTarBase; PMID 23970061]
- Phosphorylation at Tyr315 by SRC [KEA, PhosphoSite, RLIMS-P, SIGNOR, Sparser, phosphoELM; PMID 16054026, 23255596, 33562737]; PTK2 [KEA, PhosphoNetworks, PhosphoSite, SIGNOR, Sparser, phosphoELM; PMID 16054026, 33562737]
- Binding partners, no direction known: ARHGAP8 [DOMINO, IntAct; PMID 15944398]; ARHGAP8 [HPRD, HuRI, SPIKE; PMID 15944398]; AXIN1 [HPRD, SPIKE; PMID 16169070]; DNM1 [HINT, HPRD, LMPID, Lit-BM-17; PMID 10542231, 10764144, 9238017, 15834155]; DPPA4 [HINT, HPRD, HuRI, IntAct, Lit-BM-17, SPIKE; PMID 33961781, 16169070, 21516116, 21900206, 32296183, 26186194, 26687479]; GPKOW [HuRI, IntAct; PMID 21516116, 32296183]; PDCD6IP [HINT, HPRD, Lit-BM-17, SPIKE; PMID 12034747, 17350572, 25517094, 17428861, 21988832, 16189514]; PRR5-ARHGAP8 [HINT, IntAct; PMID 33961781, 32296183]; SH2D4A [HPRD, HuRI, IntAct, SPIKE; PMID 16189514, 19060904, 32296183]; [this gene product] [BioGRID, HINT, HPRD, HuRI, IntAct, Lit-BM-17; PMID 22167186, 16115810, 16189514, 21900206, 32296183]; SH3GL2 [HINT, IntAct, Lit-BM-17, SPIKE; PMID 16115810, 33961781, 35271311, 21900206, 26186194, 17145710]; SH3GL3 [HINT, HPRD, IntAct, Lit-BM-17, SPIKE; PMID 16115810, 33961781, 35271311, 16169070, 21900206, 26186194, 16713569]; SH3KBP1 [DOMINO, Lit-BM-17, SPIKE; PMID 11894095, 16189514]; SYNJ1 [HPRD, LMPID; PMID 10764144, 9238017, 10542231, 9341169]

Intercellular roles and location: intracellular

Target: SH3GL1
Identifier: Q99961
Protein name: Endophilin-A2